Drug: Prilocaine (USP/INN)
KEGG drug D00553
Also called: Propitocaine (JAN)

[Properties]
Formula: C13H20N2O
Exact mass: 220.1576
Mol weight: 220.31

[Efficacy]
Anesthetic (local)

[Targets]
SCN1A
SCN2A
SCN3A
SCN4A
SCN5A
SCN8A
SCN9A
SCN10A
SCN11A

[Pathways of the targets]
Dopaminergic synapse (hsa04728)

[Interactions]
DDI search

[Class]
Cardiovascular agent
DG01575  Calcium channel blocker
DG01573  Calcium channel T type blocker
Neuropsychiatric agent
DG02030  Anesthetics
DG01675  Local anesthetic
DG01673  Amide type local anesthetic

[Classification]
Anatomical Therapeutic Chemical (ATC) classification > N NERVOUS SYSTEM > N01 ANESTHETICS > N01B ANESTHETICS, LOCAL > N01BB Amides > N01BB04 Prilocaine
Drug groups > Cardiovascular agent > DG01575  Calcium channel blocker > DG01573  Calcium channel T type blocker > DG00803  Prilocaine
Drug groups > Neuropsychiatric agent > DG02030  Anesthetics > DG01675  Local anesthetic > DG01673  Amide type local anesthetic > DG00803  Prilocaine
Target-based classification of drugs > Ion channels > Voltage-gated ion channels > Sodium channels > SCN1A
Target-based classification of drugs > Ion channels > Voltage-gated ion channels > Sodium channels > SCN2A
Target-based classification of drugs > Ion channels > Voltage-gated ion channels > Sodium channels > SCN3A
Target-based classification of drugs > Ion channels > Voltage-gated ion channels > Sodium channels > SCN4A
Target-based classification of drugs > Ion channels > Voltage-gated ion channels > Sodium channels > SCN5A
Target-based classification of drugs > Ion channels > Voltage-gated ion channels > Sodium channels > SCN8A
Target-based classification of drugs > Ion channels > Voltage-gated ion channels > Sodium channels > SCN9A
Target-based classification of drugs > Ion channels > Voltage-gated ion channels > Sodium channels > SCN10A
Target-based classification of drugs > Ion channels > Voltage-gated ion channels > Sodium channels > SCN11A

[Comment]
Same as: C07531
ATC code: N01BB04
Chemical structure group: DG00803
Product (DG00803): D01243<US>
Product (mixture): D02740<JP/US>

[Cross-references]
CAS: 721-50-6
PubChem: 7847619
LigandBox: D00553
NIKKAJI: J6.949C
